Relations of Homo sapiens VAV2 in PhosphoSitePlus, through Pathway Commons

VAV2 has its phosphorylation controlled by EGFR [PMID 10618391, 12454019, 17016520, 17389395, 18180459, 20190765 and 6 more].
VAV2 has its state changed by EGFR [PMID 1374684, 1381348, 2466336, 2833705, 7543144, 7624799 and 138 more].